Compound: 6'''-Deamino-6'''-oxoparomomycin II
KEGG compound C21263

Properties:
- Formula: C23H42N4O15
- Exact mass: 614.2647
- Mol weight: 614.60

Reactions:
- 6'''-Deamino-6'''-hydroxyparomomycin II + Oxygen <=> 6'''-Deamino-6'''-oxoparomomycin II + Hydrogen peroxide (R11284, EC 1.1.3.-)
- Paromomycin II + 2-Oxoglutarate <=> 6'''-Deamino-6'''-oxoparomomycin II + L-Glutamate (R11285, EC 2.6.1.-)

Pathways:
- Neomycin, kanamycin and gentamicin biosynthesis (map00524)
- Biosynthesis of secondary metabolites (map01110)

Cross-references:
- PubChem: 315661362
- ChEBI: 190279
